Petri net model of the mating pheromone response pathway of S
Application of Petri net based analysis techniques to signal transduction pathways. Andrea Sackmann, et al. BMC Bioinformatics. 2006;7:482-482. PMC1686943, F7

The Petri net model of the mating pheromone response pathway of S. cerevisiae. The Petri net, modelling the signal transduction pathway of the mating pheromone response in S. cerevisiae. The meaning of the places is listed in Table 3 and of the transitions in Table 4. The logical nodes are coloured in grey. A logical node is identified by its name and exists in multiple copies in the net, which are logically identical. This construct is mainly used to avoid immoderate arc crossings. The transitions, which are contained in the seven MCT-sets of Table 5, are coloured differently.
